Glycan: (Gal)2 (GalNAc)1 (GlcNAc)1 (LFuc)2 (Neu5Ac)1 (S)1
KEGG glycan G04566

[Properties]
Mass: 1412.3
Composition: (Gal)2 (GalNAc)1 (GlcNAc)1 (LFuc)2 (Neu5Ac)1 (S)1

[Cross-references]
CCSD
GlyTouCan: G05400IQ
JCGGDB: JCGG-STR007513
